Pathway figure: Genetic polymorphisms more consistently associated with non-alcoholic fatty liver disease and their suggested physiopathological role
Paper: Promoting genetics in non-alcoholic fatty liver disease: Combined risk score through polymorphisms and clinical variables. Umberto Vespasiani-Gentilucci, et al. World J Gastroenterol. 2018 Nov 21;24(43):4835-4845. PMC6250919, F1
Automatic matches of the figure's words to Homo sapiens gene names (unchecked): PNPLA3, MBOAT7, TM6SF2, GCKR
Automatic matches of the figure's words to Mus musculus gene names (unchecked): Pnpla3, Mboat7, Tm6sf2, Gckr

Caption: Genetic polymorphisms more consistently associated with non-alcoholic fatty liver disease and their suggested physiopathological role. Patatin-like phospholipase domain-containing protein 3 is a lipase involved in the hydrolysis of triacylglycerol and is localized in the endoplasmic reticulum and directly on the surface of lipid droplets. Patients with the I148M variant have a reduced enzymatic activity which impairs the mobilization of fatty acids and favors the development of steatosis. Transmembrane 6 superfamily member 2 is involved in the enrichment of triglycerides to apolipoprotein B100 in the pathway of very low density lipoprotein (VLDL) secretion from hepatocytes. The E167K variant causes a retention of triglycerides in hepatic lipid droplets and a reduced secretion of VLDL. A lower expression of membrane bound O-acyltransferase domain containing 7 associated with the rs641738 allele determines changes in the hepatic phosphatidylinositol acyl-chain remodeling, increased hepatic fat content and histological damage. Finally, glucokinase regulatory gene regulates de novo lipogenesis by controlling the influx of glucose in hepatocytes. The P446L variant increases hepatic fat accumulation by stimulating lipogenesis and glucose uptake. PNPLA3: Patatin-like phospholipase domain-containing protein 3; TM6SF2: Transmembrane 6 superfamily member 2; VLDL: Very low density lipoprotein; MBOAT7: Membrane bound O-acyltransferase domain containing 7; GCKR: Glucokinase regulatory gene.
